PACAP’s modulatory effect on the autophagy process in SOD1 G93A cells exposed to hypoxia
PACAP Modulates the Autophagy Process in an In Vitro Model of Amyotrophic Lateral Sclerosis. Agata Grazia D’Amico, et al. Int J Mol Sci. 2020 Apr;21(8):2943. PMC7216177, F8

PACAP’s modulatory effect on the autophagy process in SOD1 G93A cells exposed to hypoxia. Hypoxia increased the misfolded mSOD1 proteins causing autophagy dysregulation and cell death. By binding to the PAC1 receptor, PACAP stimulates cAMP production triggering different downstream signaling cascades, including the MAPK/ERK pathway. PACAP-induced ERK phosphorylation regulates the autophagy hyperactivation in the mSOD1 G93A cells leading to their survival.

Automatic matches of the figure's words to Homo sapiens gene names (unchecked): PRKACG, PRKAR1A, PRKAR2A, PRKAR2B, PRKACA, PRKACB, PRKAR1B, CAMP, MAPK3, MAPK1, MAPK14, MAPK8, MAPK11, MAPK13, MAPK12, MAPK9, MAPK10
